MNXR171741: steryl-beta-glucosidase

Reaction: D-glucose + sitosterol = sitosteryl 3-beta-D-glucoside + H2O
Mass and charge balanced.
EC numbers: 3.2.1.104 (steryl-beta-glucosidase)

The same reaction in each source database:
- Rhea 62020: sitosteryl 3-beta-D-glucoside + H2O = sitosterol + D-glucose
